Equation: D-maltose(out) + N(pros)-phospho-L-histidyl-[protein] = alpha-maltose 6'-phosphate(in) + L-histidyl-[protein]
Participants:
- D-maltose [maltose] (outside): CHEBI:17306; formula C12H22O11, charge 0; SMILES OC[C@H]1O[C@H](O[C@H]2[C@H](O)[C@@H](O)C(O)O[C@@H]2CO)[C@H](O)[C@@H](O)[C@@H]1O
- N(pros)-phospho-L-histidyl-[protein]: GENERIC:9746; reactive part N(pros)-phospho-L-histidine residue (CHEBI:64837)
- alpha-maltose 6'-phosphate [α-maltose 6'-phosphate(2−)] (inside): CHEBI:57478; formula C12H21O14P, charge -2; SMILES O=P([O-])([O-])OC[C@H]1O[C@H](O[C@H]2[C@H](O)[C@@H](O)[C@@H](O)O[C@@H]2CO)[C@H](O)[C@@H](O)[C@@H]1O
- L-histidyl-[protein]: GENERIC:9745; reactive part L-histidine residue (CHEBI:29979)
Reaction SMILES (left to right): OC[C@H]1O[C@H](O[C@H]2[C@H](O)[C@@H](O)C(O)O[C@@H]2CO)[C@H](O)[C@@H](O)[C@@H]1O.*N[C@@H](CC1=CN=CN1P(=O)([O-])[O-])C(*)=O>>O=P([O-])([O-])OC[C@H]1O[C@H](O[C@H]2[C@H](O)[C@@H](O)[C@@H](O)O[C@@H]2CO)[C@H](O)[C@@H](O)[C@@H]1O.*N[C@@H](CC1=CNC=N1)C(*)=O
Status: approved, transport across a membrane, chemically balanced.

Enzymes curated in Swiss-Prot (2 proteins, 2 organisms):
- Bacillus subtilis (strain 168): malP (P54715; experimental; PMID:16707683)
- Escherichia coli (strain K12): malX (P19642; by similarity)

Literature: PMID:10613875, PMID:16707683, PMID:7700234

Enzyme classification: EC 2.7.1.208, protein-N(pi)-phosphohistidine--maltose phosphotransferase
Cross-references: KEGG R04111
Rhea entry RHEA:49300.
